Organism: Homo sapiens
Source: miRTarBase
Content: experimentally tested microRNA to target interactions; genes are those of the organism named

Weak evidence from HITS-CLIP, PMID 23313552 (5):
DNAL1, FOLR1, PER2, SLC5A5, WFDC6

Weak evidence from HITS-CLIP, PMID 23824327 (3):
SSR3, PHAX, NDRG1

Weak evidence from PAR-CLIP, PMID 20371350 (4):
AFG1L LIMA1 SPRED2 ZBTB21

Weak evidence from PAR-CLIP, PMID 21572407 (3):
- SYDE2 (synapse defective Rho GTPase homolog 2)
- ORMDL3 (ORMDL sphingolipid biosynthesis regulator 3)
- DR1 (down-regulator of transcription 1)

Weak evidence from PAR-CLIP, PMID 22012620 (1):
- AP4S1 (adaptor related protein complex 4 subunit sigma 1)

Weak evidence from PAR-CLIP, PMID 23446348 (3):
PHF19, RTL8A, H3-3B

Weak evidence from PAR-CLIP, PMID 23592263 (5):
- LBX1 (ladybird homeobox 1)
- CBX4 (chromobox 4)
- LARP4B (La ribonucleoprotein 4B)
- CCND1 (cyclin D1)
- MRRF (mitochondrial ribosome recycling factor)

Weak evidence from PAR-CLIP, PMID 26701625 (1):
- EREG (epiregulin)

Weak evidence from PAR-CLIP, PMID 27292025 (1):
- ADGRL1 (adhesion G protein-coupled receptor L1)

microRNA: hsa-miR-4715-5p
